Inhibition of Nrf1 N-glycosylation by tunicamycin (TU) in the endoplasmic reticulum (ER)- to-nuclear signaling responses
Unification of Opposites between Two Antioxidant Transcription Factors Nrf1 and Nrf2 in Mediating Distinct Cellular Responses to the Endoplasmic Reticulum Stressor Tunicamycin. Yu-ping Zhu, et al. Antioxidants (Basel). 2020 Jan;9(1):4. PMC7022656, F1

Inhibition of Nrf1 N-glycosylation by tunicamycin (TU) in the endoplasmic reticulum (ER)- to-nuclear signaling responses. A topobiological model is herein proposed to explain the inhibition of N-glycosylation of Nrf1 by TU, serving as a classic ER stressor, which can also block the ensuing deglycosylation and proteolytic processing of this cap’n’collar (CNC)-basic-region leucine zipper (bZIP) protein to yield a mature transcription factor. The resulting non-glycosylated Nrf1 and others are subjected to the ER-associated degradation (ERAD) pathway mediated by proteasomes. To the contrary, the non-glycosylated and unfolded proteins are accumulated insomuch as to stimulate ER stress. Thereby, inhibition of Nrf1 by TU is accompanied by the activation of a canonic ER-to-nuclear response signaling mediated by PERK, IRE1 and ATF6, three key transducers tethered to ER membranes as reviewed by the authors [,,,]. Of note, PERK was identified as a direct upstream kinase of Nrf2, as well as elF2α [], but Nrf2 is neither translocated nor N-glycosylated in the lumen of ER. As such, Nrf2 is generally accepted as a master transcription factor to regulate cognate genes driven by antioxidant response elements (ARE) in the promoter regions. In such responses, ATF4 is selectively translated by the elF2α-controlled initiation machinery to regulate target genes (including Chop, Ero1, Gadd34) containing amino acid response elements (AARE) in their promoters. To get rid of ER stress, ATF6 is activated by its consecutive proteolytic processing by Site-1 and Site-2 proteases (i.e., S1P and S2P, respectively) in the Golgi apparatus. The full-length mRNA of XBP is alternatively spliced to remove its 26 nucleotides at the nearly 3′-end, such that the subsequent portion of its open reading frame is shifted so much as to yield another inducible protein isoform, called XBP-1s, that is longer in size than its original protein of XBP-1u. Consequently, distinct subsets of cognate genes containing cis-regulatory ESRE (ER stress response element) or UPRE (unfolded protein response element) are regulated transcriptionally by ATF6n (i.e., its active N-terminal portion) and XBP-1s, respectively. In addition, a putative micropeptide Nrf1u is likely generated by a translation of the upstream open reading frame existing in the full-length mRNA transcript of this CNC-bZIP factor, particularly under ER stress conditions. Certainly activated or blocked nodes in the some cascades are denoted by arrows (→) or bars (⊥), respectively. Scissors represent putative protein processing

Candidate Homo sapiens genes, from OCR of the figure and alias matching: EIF2A, ATF6, ATF4, NRF1, XBP1
